Mitogen-activated protein kinase 8 (MAPK8, UniProt P45983)

Organism: Homo sapiens
Cofactors: Magnesium
EC: 2.7.11.24

Function:
JNK1 isoforms display different binding patterns:beta-1 preferentially binds to c-Jun, whereas alpha-1, alpha-2, and beta- 2 have a similar low level of binding to both c-Jun or ATF2. However, there is no correlation between binding and phosphorylation, which is achieved at about the same efficiency by all isoforms

Reactions catalysed:
Transcription factor AP-1 => Transcription factor AP-1 + Phosphate

Reactions it takes part in:
Mitogen-activated protein kinase 8 => Mitogen-activated protein kinase 8 + Phosphate; catalysed by Dual specificity mitogen-activated protein kinase kinase 7
Dual specificity mitogen-activated protein kinase kinase 4 + Dual specificity mitogen-activated protein kinase kinase 7 => Mitogen-activated protein kinase 8
Transcription factor AP-1 + Mitogen-activated protein kinase 8 => Transcription factor AP-1

Regulation:
MEK4-MEK7 activates (+) Mitogen-activated protein kinase 8
Mitogen-activated protein kinase 8 activates (+) Transcription factor AP-1
Dual specificity mitogen-activated protein kinase kinase 7 activates (+) Mitogen-activated protein kinase 8
[Phosphate:Dual specificity mitogen-activated protein kinase kinase 7] activates (+) [Phosphate:Mitogen-activated protein kinase 8]
[Phosphate:Mitogen-activated protein kinase 8] activates (+) [Phosphate:Transcription factor AP-1]
Dual specificity mitogen-activated protein kinase kinase 4 and Phosphate activates (+) Mitogen-activated protein kinase 8
Dual specificity mitogen-activated protein kinase kinase 4 + Phosphate activates (+) Mitogen-activated protein kinase 8
Mitogen-activated protein kinase 8 activates (+) [Transcription factor AP-1:Proto-oncogene c-Fos]
Muscle, skeletal receptor tyrosine-protein kinase activates (+) Mitogen-activated protein kinase 8
Mitogen-activated protein kinase 8 activates (+) Transcription factor Sp1
Mitogen-activated protein kinase 8 inhibits (-) Insulin receptor